# ArgR regulon

Organism: Frankia sp. CcI3
Source: RegPrecise 3
Regulator type: Transcription factor
Size: 8 genes in 1 operons
Method: comparative genomics reconstruction; positions are relative to the first gene's start codon

Regulated operons:
- argC-argJ-argB-argD-argF-argR-argG-argH. Site: TTGCATGATCATGAGT at -38 (score 4.4). Genes: argC (Francci3_3175): N-acetyl-gamma-glutamyl-phosphate reductase (EC 1.2.1.38); argJ (Francci3_3174): Glutamate N-acetyltransferase (EC 2.3.1.35) / N-acetylglutamate synthase (EC 2.3.1.1); argB (Francci3_3173): Acetylglutamate kinase (EC 2.7.2.8); argD (Francci3_3172): Acetylornithine aminotransferase (EC 2.6.1.11); argF (Francci3_3171): Ornithine carbamoyltransferase (EC 2.1.3.3); argR (Francci3_3170): Arginine metabolism transcriptional regulator ArgR, ArgR family; argG (Francci3_3169): Argininosuccinate synthase (EC 6.3.4.5); argH (Francci3_3168): Argininosuccinate lyase (EC 4.3.2.1).

Biological process: Arginine biosynthesis
Effector: Arginine
Regulator family: ArgR
Regulator locus tag: Francci3_3170
Regulog: ArgR - Frankineae/Propionibacterineae/Pseudonocardiaceae
